Reaction: Phosphatidylcholine(18:0/18:0) + CMP = CDP-choline + 1,2-dioctadecanoylglycerol
Not balanced or not checked.
Compounds:
- Phosphatidylcholine(18:0/18:0) (MNXM1093747; biggM:pc180)
- CMP (MNXM1103302; chebi:60377), C9H12N3O8P, charge -2, SMILES NC1=NC(=O)N([C@@H]2O[C@H](COP(=O)([O-])[O-])[C@@H](O)[C@H]2O)C=C1
- CDP-choline (MNXM1103046; chebi:58779), C14H25N4O11P2, charge -1, SMILES C[N+](C)(C)CCOP(=O)([O-])OP(=O)([O-])OC[C@H]1O[C@@H](N2C=CC(N)=NC2=O)[C@H](O)[C@@H]1O
- 1,2-dioctadecanoylglycerol (MNXM4217; chebi:234601), C39H76O5, charge 0, SMILES CCCCCCCCCCCCCCCCCC(=O)OCC(CO)OC(=O)CCCCCCCCCCCCCCCCC

The same reaction in each source database:
- BiGG: CMP C9H12N3O8P + H+ + Phosphatidylcholine(18:0/18:0) = 1,2-Diacyl-sn-glycerol (dioctadecanoyl, n-C18:0) + CDPcholine C14H25N4O11P2

Names: CDP-choline: diacylglycerol choline phosphotransferase (18:0/18:0)

Source identifiers: BiGG CHOPT_STC_STC_c
MetaNetX MNXR155286
